UNG1 (SGD:S000004483)
Organism: Saccharomyces cerevisiae S288C
Type: Gene Ontology causal activity model

Annotated activities:
- UNG1 acts in DNA repair [mutant phenotype: PMID 1938887]
- UNG1 has uracil DNA N-glycosylase activity [direct assay: PMID 2644266]
Other statements:
- UNG1 (located in mitochondrion) [direct assay: PMID 11812822]
- UNG1 (located in nucleus) [direct assay: PMID 24034606]